3,4',5-trihydroxystilbene biosynthesis in Dictyostelium discoideum (Social amoeba)

Class: Phytoalexin biosynthesis

Sub-pathway: 3,4',5-trihydroxystilbene from trans-4-coumarate
Step 1 of 2: Probable 4-coumarate--CoA ligase 1, gene 4cl1, UniProt Q54P77, EC 6.2.1.12
  (E)-4-coumarate + ATP + CoA => (E)-4-coumaroyl-CoA + AMP + diphosphate [RHEA:19641]
  (E)-4-coumarate + ATP + H(+) => (E)-4-coumaroyl-AMP + diphosphate [RHEA:72419]
  (E)-4-coumaroyl-AMP + CoA => (E)-4-coumaroyl-CoA + AMP + H(+) [RHEA:72423]
  Cofactors: Mg(2+)
  Evidence for the pathway: by similarity
Step 1 of 2: Probable 4-coumarate--CoA ligase 2, gene 4cl2, UniProt Q54P78, EC 6.2.1.12
  (E)-4-coumarate + ATP + CoA => (E)-4-coumaroyl-CoA + AMP + diphosphate [RHEA:19641]
  (E)-4-coumarate + ATP + H(+) => (E)-4-coumaroyl-AMP + diphosphate [RHEA:72419]
  (E)-4-coumaroyl-AMP + CoA => (E)-4-coumaroyl-CoA + AMP + H(+) [RHEA:72423]
  Cofactors: Mg(2+)
  Function: Carboxylate--CoA ligase that may use 4-coumarate as substrate. Follows a two-step reaction mechanism, wherein the carboxylate substrate first undergoes adenylation by ATP, followed by a thioesterification in the presence of CoA to yield the final CoA thioester.
  Evidence for the pathway: by similarity
Step 1 of 2: Probable 4-coumarate--CoA ligase 3, gene 4cl3, UniProt Q54P79, EC 6.2.1.12
  (E)-4-coumarate + ATP + CoA => (E)-4-coumaroyl-CoA + AMP + diphosphate [RHEA:19641]
  (E)-4-coumarate + ATP + H(+) => (E)-4-coumaroyl-AMP + diphosphate [RHEA:72419]
  (E)-4-coumaroyl-AMP + CoA => (E)-4-coumaroyl-CoA + AMP + H(+) [RHEA:72423]
  Cofactors: Mg(2+)
  Function: Carboxylate--CoA ligase that may use 4-coumarate as substrate. Follows a two-step reaction mechanism, wherein the carboxylate substrate first undergoes adenylation by ATP, followed by a thioesterification in the presence of CoA to yield the final CoA thioester.
  Evidence for the pathway: by similarity
